Compound: 2,4-Dihydroxylamino-6-nitrotoluene
KEGG compound C16402

[Properties]
Formula: C7H9N3O4
Exact mass: 199.0593
Mol weight: 199.16

[Reactions]
4-Hydroxylamino-2,6-dinitrotoluene + 2 NADPH + 2 H+ <=> 2,4-Dihydroxylamino-6-nitrotoluene + 2 NADP+ + H2O (R08015, EC 1.7.1.-)
2,4-Dihydroxylamino-6-nitrotoluene + NADPH + H+ <=> 4-Amino-2-hydroxylamino-6-nitrotoluene + NADP+ + H2O (R08016, EC 1.7.1.-)
2,4-Dihydroxylamino-6-nitrotoluene <=> 2-Amino-5-hydroxyl-4-hydroxylamino-6-nitrotoluene (R08048)

[Pathways]
Nitrotoluene degradation (map00633)
Microbial metabolism in diverse environments (map01120)

[Cross-references]
PubChem: 47205700
NIKKAJI: J928.566K
